brucine N-oxide
Homo sapiens, Comparative Toxicogenomics Database, MeSH C083067

Interactions in context:
- brucine N-oxide promotes the reaction [N-Methylscopolamine binds to CHRM1 protein] (PMID 9495826)
- brucine N-oxide promotes the reaction [N-Methylscopolamine binds to CHRM2 protein] (PMID 9495826)
- brucine N-oxide promotes the reaction [Acetylcholine binds to CHRM3 protein] (PMID 9495826)
- brucine N-oxide promotes the reaction [Acetylcholine binds to CHRM4 protein] (PMID 9495826)
- brucine N-oxide promotes the reaction [Acetylcholine results in increased activity of CHRM4 protein] (PMID 10101037)
- brucine N-oxide promotes the reaction [N-Methylscopolamine binds to CHRM5 protein] (PMID 9495826)
